sulfide oxidation III (to sulfite)

Organisms with evidence: Chlorobaculum tepidum, Pseudanabaena limnetica, Acidithiobacillus ferrooxidans, Pseudomonas putida KT2440, Rhodobacter capsulatus, Homo sapiens
Source: MetaCyc
The source copy stores no step order; order and directions below are inferred from shared metabolites.

Reaction steps:
1. hydrogen sulfide + an electron-transfer quinone => a polysulfide + an electron-transfer quinol (EC 1.8.5.4; R17-RXN)
   enzyme: sulfide:quinone reductase [Chlorobaculum tepidum], encoded by CT0117 (Q8KG51)
   enzyme: sulfide-quinone oxidoreductase [Pseudanabaena limnetica], encoded by sqr (Q9KI51); inhibited by aurachin C, 2-n-nonyl-4-hydroxyquinoline-N-oxide
   enzyme: sulfide:quinone reductase [Chlorobaculum tepidum], encoded by CT1087 (Q8KDG3); located in inner membrane (sensu Gram-negative Bacteria)
   enzyme: sulfide:quinone oxidoreductase [Acidithiobacillus ferrooxidans], encoded by sqr (Q4W5U9); cofactors: FAD; located in inner membrane (sensu Gram-negative Bacteria)
   enzyme: sulfide:quinone oxidoreductase [Pseudomonas putida], encoded by sqr (Q88RS6); activated by FAD; located in periplasm (sensu Gram-negative Bacteria)
   enzyme: sulfide-quinone oxidoreductase [Rhodobacter capsulatus], encoded by sqr (Q52722); located in periplasm (sensu Gram-negative Bacteria)
2. a polysulfide + glutathione disulfide => a polysulfide + S-sulfanylglutathione + glutathione (RXN-20884; spontaneous)
3. S-sulfanylglutathione + oxygen => S-sulfinatoglutathione + H+ (EC 1.13.11.18; FESGSHTHIO-RXN)
   enzyme: S-sulfanylglutathione dioxygenase, gene not recorded (protein glutathione-dependent sulfur dioxygenase subunit)
   enzyme: S-sulfanylglutathione dioxygenase [Acidithiobacillus ferrooxidans], encoded by sdo (B7J413)
4. S-sulfinatoglutathione + H2O => glutathione + sulfite + H+ (RXN-16574; spontaneous)
   enzyme: Persulfide dioxygenase ETHE1, mitochondrial [Homo sapiens], encoded by ETHE1 (O95571); located in mitochondrial lumen, mitochondrion, cytoplasm, nuclear lumen, nucleus

Genes (5): CT0117, sqr, CT1087, sdo, ETHE1

Identifier: PWY-5285
Pathway class: Chemoautotrophic Energy Metabolism; Sulfide Oxidation
Part of: superpathway of sulfide oxidation (Acidithiobacillus ferrooxidans); superpathway of sulfide oxidation (Starkeya novella)
Expected taxonomic range: Pseudomonadota
